First Tianjin, China Forum on Tumor Microenvironment
The First Tianjin, China Forum on Tumor Microenvironment. Evan T. Keller, et al. Cancer Res. ;71(2):310-313. PMC3075440, F1

A variety of host and tumor interactions can promote angiogenesis. (1) Marrow-derived endothelial precursor cells (EPC) can localize to tumor where they can participate in vascular formation; (2) Intratumoral Th1 cells, which produce interferon-gamma (IFNγ) can inhibit vascular endothelial growth cell inhibitor (VEGI), which itself is an inhibitor of angiogenesis, thus resulting in an overall pro-angiogenic effect; (3) Both intratumoral Th17 cells and M2-differentiated macrophages promote angiogenesis through cytokine secretion; and (4) tumor-associated decrease of upregulated gene 19 (U19) expression results in decreased thrombospondin-1 (TSP) expression, which itself inhibits angiogenesis, resulting in an overall pro-angiogenic effect. Macrophages can also differentiate along an M1 pathway, resulting in inhibition of T regulatory (Treg) cells which will result in derepressing a variety of T cell responses that can promote tumor growth and angiogenesis. In addition to angiogenic effects, there were multiple interactions identified that result in impacting the bone microenvironment. In breast cancer (BrCa) it was show that transducin-β-like protein 1 (TBL1) was required for induction of NFκB activity, which resulted in production of granulocyte monocyte-colony stimulating factor (GM-CSF) and osteoclast (OC) production. Multiple myeloma (MM) was also shown to simulate OC differentiation through activation of activating transcription factor 4 (ATF4). In addition to its impact on OCs, MM also promotes overall bone loss through inhibition of osteoblasts (OB) by upregulating Gfi-1 expression, which in turn inhibits the RNX2 transcription factor that is required for osteoblastogenesis. In contrast, prostate cancer (PCa) was shown to promote osteoblast activity through downregulation of dikkopf-1 (DKK1), which allows for Wnts to promote osteoblastic activity. DKK1 also was shown to promote the cell cycle through activation inhibition of the cell cycle inhibitor p21, which overall promotes tumor growth.
